sphk2 (ZFIN:ZDB-GENE-100922-225)
GO-CAM causal activity model. Organism: Danio rerio.

Annotated activities:
- sphk2 acts causally upstream of or within sphingosine metabolic process [mutant phenotype: PMID 28956531]
- sphk2 acts causally upstream of or within cellular response to ceramide [genetic interaction: PMID 28956531]
- sphk2 acts causally upstream of or within heart morphogenesis [mutant phenotype: PMID 25907554]
- sphk2 acts causally upstream of or within cell migration to the midline involved in heart development [mutant phenotype: PMID 25997406]
- sphk2 acts causally upstream of or within embryonic viscerocranium morphogenesis [mutant phenotype: PMID 25907554]